PIK3CA-PIK3R1 (Phosphatidylinositol 3-kinase regulatory subunit alpha, P27986, P42336), Homo sapiens
============================================================

Lipid metabolism enzyme curated in SwissLipids (SLC:000000026). Curated reactions: 3.

1. 1,2-diacyl-sn-glycero-3-phospho-1D-myo-inositol-4,5-bisphosphate + ATP => 1,2-diacyl-sn-glycero-3-phospho-1D-myo-inositol-3,4,5-trisphosphate + H+ + ADP (RHEA:21293)
2. 1 1,2-dioctanoyl-sn-glycero-3-phospho-1D-myo-inositol-4,5-bisphosphate + 1 ATP => 1 1,2-dioctanoyl-sn-glycero-3-phospho-1D-myo-inositol-3,4,5-trisphosphate + 1 H+ + 1 ADP (RHEA:55633)
3. 1 1-octadecanoyl-2-(5Z,8Z,11Z,14Z-eicosatetraenoyl)-sn-glycero-3-phospho-1D-myo-inositol-4,5-bisphosphate + 1 ATP => 1 ADP + 1 H+ + 1 1-octadecanoyl-2-(5Z,8Z,11Z,14Z-eicosatetraenoyl)-sn-glycero-3-phospho-1D-myo-inositol-3,4,5-trisphosphate (RHEA:43397)